Relations of Homo sapiens POLG2 in Comparative Toxicogenomics Database, through Pathway Commons

POLG2 is affected by Aflatoxin B2 alpha [PMID 30157460]; Arsenic Trioxide [PMID 27829220]; Resveratrol [PMID 23557933]; acrylamide [PMID 32763439]; aflatoxin B1 [PMID 30157460]; aristolochic acid A [PMID 33212167]; atrazine [PMID 22378314]; benzo[a]pyrene [PMID 27901495, 30157460]; benzo[a]pyrene diol epoxide I [PMID 20382639]; cisplatin [PMID 33545341]; cobalt dichloride [PMID 19376846]; copper(II) sulfate [PMID 19549813]; coumarin [PMID 35688186]; dicrotophos [PMID 28302478]; doxorubicin [PMID 29803840]; lipopolysaccharide [PMID 31059760]; methylisothiazolinone [PMID 31629900]; methylparaben [PMID 31745603]; paracetamol [PMID 22230336, 31059760, 32479839]; temozolomide [PMID 31758290]; tunicamycin [PMID 22378314]; valproic acid [PMID 23179753, 29154799].